FCGR2A (Fc fragment of IgG, low affinity IIa, receptor (CD32))
Signalling relations curated in SPIKE. Organism: Homo sapiens.

- Upstream: MYC inhibits (-) FCGR2A by transcription regulation. MYC putative target genes [Zeller 2006, PMID 17093053]
- Interacts with: SHC1 (IP) [PMID 16189514]; LAT (IP) [PMID 16189514]; HCK (IP) [PMID 16189514]; LGALS3 (IP) [PMID 16189514]